Network map of apelin-mediated signaling
A network map of apelin-mediated signaling. Shobha Dagamajalu, et al. J Cell Commun Signal. 2022 Mar;16(1):137-143. PMC8688651, F1

Schematic representation of apelin-mediated signaling. Schematic representation of apelin-mediated signaling reactions. The signaling pathway map represents molecules involved in ligand-receptor interactions and apelin-mediated signaling downstream molecular events including molecular association, catalysis, translocation, and gene regulation events. Information regarding the post-translational modification site and the residue is also shown in the pathway

Automatic matches of the figure's words to Homo sapiens gene names (unchecked): CAT, TW, MAL, AIR, SPOP, MAK, RELA, SPART, AN, HT, ACACA, AR, POR
